MNXR185651: reaction in the MetaNetX namespace

Reaction: acetyl-CoA (MNXM1104266) + S-Substituted-L-Cysteines (MNXM681270) = CoA (MNXM727276) + Mercapturic acid (MNXM737354)
Not balanced or not checked.
Compounds:
- acetyl-CoA (MNXM1104266; chebi:57288), C23H34N7O17P3S, charge -4, SMILES CC(=O)SCCNC(=O)CCNC(=O)[C@H](O)C(C)(C)COP(=O)([O-])OP(=O)([O-])OC[C@H]1O[C@@H](N2C=NC3=C2N=CN=C3N)[C@H](O)[C@@H]1OP(=O)([O-])[O-]
- S-Substituted-L-Cysteines (MNXM681270; seedM:cpd28141), C3H6NO2S*, charge 0, SMILES [*]SC[C@H]([NH3+])C(=O)[O-]
- CoA (MNXM727276; chebi:57287), C21H32N7O16P3S, charge -4, SMILES CC(C)(COP(=O)([O-])OP(=O)([O-])OC[C@H]1O[C@@H](N2C=NC3=C2N=CN=C3N)[C@H](O)[C@@H]1OP(=O)([O-])[O-])[C@@H](O)C(=O)NCCC(=O)NCCS
- Mercapturic acid (MNXM737354; seedM:cpd12526), C5H7NO3S*, charge -1, SMILES [*]SC[C@H](NC(C)=O)C(=O)[O-]

The same reaction in each source database:
- ModelSEED rxn44299: Acetyl-CoA + S-Substituted-L-Cysteines = CoA + H+ + Mercapturic acid
